compound 10 [PMID: 19402633]
Type: synthetic organic

Targets:
- aurora kinase A [AURKA] (inhibitor, inhibition, selective; pIC50 8.5; human; PMID 19402633)
- aurora kinase B [AURKB] (inhibitor, inhibition; pIC50 5.5; human; PMID 19402633)